FAM230I (Homo sapiens): relations recorded in Comparative Toxicogenomics Database

FAM230I is affected by Aflatoxin B2 alpha [PMID 30157460]; rotenone [PMID 29955902].